ethanol degradation
Organism: Saccharomyces cerevisiae S288C
Type: Gene Ontology causal activity model
Gene products: ACS1, ACS2, ADH1, ADH2, ADH3, ADH4, ADH5, ALD2

Activities in causal order:
1. alcohol dehydrogenase (NAD+) activity, enabled by ADH1 [GO_REF:0000123]
   ethanol + NAD(1-) => acetaldehyde + hydron + NADH(2-) [GO_REF:0000123]
   occurs in: cytosol [GO_REF:0000123]
   part of: ethanol catabolic process [GO_REF:0000123]
   provides input for step 6 (ALD2 acetaldehyde dehydrogenase (acetylating, NAD+) activity) [GO_REF:0000123]
2. alcohol dehydrogenase (NAD+) activity, enabled by ADH2 [GO_REF:0000123]
   NAD(1-) + ethanol => acetaldehyde + hydron + NADH(2-) [GO_REF:0000123]
   occurs in: cytosol [GO_REF:0000123]
   part of: ethanol catabolic process [GO_REF:0000123]
   provides input for step 6 (ALD2 acetaldehyde dehydrogenase (acetylating, NAD+) activity) [GO_REF:0000123]
3. alcohol dehydrogenase (NAD+) activity, enabled by ADH3 [GO_REF:0000123]
   NAD(1-) + ethanol => acetaldehyde + NADH(2-) + hydron [GO_REF:0000123]
   occurs in: cytosol [GO_REF:0000123]
   part of: ethanol catabolic process [GO_REF:0000123]
   provides input for step 6 (ALD2 acetaldehyde dehydrogenase (acetylating, NAD+) activity) [GO_REF:0000123]
4. alcohol dehydrogenase (NAD+) activity, enabled by ADH4 [GO_REF:0000123]
   NAD(1-) + ethanol => acetaldehyde + NADH(2-) + hydron [GO_REF:0000123]
   occurs in: cytosol [GO_REF:0000123]
   part of: ethanol catabolic process [GO_REF:0000123]
   provides input for step 6 (ALD2 acetaldehyde dehydrogenase (acetylating, NAD+) activity) [GO_REF:0000123]
5. alcohol dehydrogenase (NAD+) activity, enabled by ADH5 [GO_REF:0000123]
   NAD(1-) + ethanol => acetaldehyde + NADH(2-) + hydron [GO_REF:0000123]
   occurs in: cytosol [GO_REF:0000123]
   part of: ethanol catabolic process [GO_REF:0000123]
   provides input for step 6 (ALD2 acetaldehyde dehydrogenase (acetylating, NAD+) activity) [GO_REF:0000123]
6. acetaldehyde dehydrogenase (acetylating, NAD+) activity, enabled by ALD2 [GO_REF:0000123]
   acetaldehyde + water + NAD(1-) => hydron + acetate + NADH(2-) [GO_REF:0000123]
   occurs in: cytosol [GO_REF:0000123]
   part of: ethanol catabolic process [GO_REF:0000123]
   provides input for step 8 (ACS1 acetyl-CoA synthetase activity) [GO_REF:0000123]; step 7 (ACS2 acetyl-CoA synthetase activity) [GO_REF:0000123]
7. acetyl-CoA synthetase activity, enabled by ACS2 [GO_REF:0000123]
   acetate + coenzyme A(4-) + ATP(4-) => diphosphoric acid + adenosine 5'-monophosphate(2-) + acetyl-CoA(4-) [GO_REF:0000123]
   occurs in: cytosol [GO_REF:0000123]
   part of: ethanol catabolic process [GO_REF:0000123]
8. acetyl-CoA synthetase activity, enabled by ACS1 [GO_REF:0000123]
   acetate + ATP(4-) + coenzyme A(4-) => diphosphoric acid + adenosine 5'-monophosphate(2-) + acetyl-CoA(4-) [GO_REF:0000123]
   occurs in: cytosol [GO_REF:0000123]
   part of: ethanol catabolic process [GO_REF:0000123]